# MMP12
Type: protein
Organism: Homo sapiens
Identifier: P39900
Protein name: Macrophage metalloelastase

Targets:
MMP12 up-regulates ECM_disassembly (phenotype) (indirect). PMID 17318226
MMP12 down-regulates ECM (stimulus) (indirect). PMID 17318226
MMP12 destabilizes F12 by cleavage at Gly376. PMID 10930399
MMP12 destabilizes FGA by cleavage at Leu433, Ala20, Phe540. PMID 10930399